MNXR135926: phosphatidylglycerol transport via ABC system (n-C14:0, periplasm)

Reaction: Phosphatidylglycerol ditetradecanoyl [side 1] + H(+) [side 2] + ADP [side 2] + phosphate [side 2] = Phosphatidylglycerol ditetradecanoyl [side 2] + ATP [side 2] + H2O [side 2]
Mass and charge balanced. Transport between compartments.
Compounds:
- Phosphatidylglycerol ditetradecanoyl (MNXM145672; seedM:cpd15536)
- H(+) (MNXM1; mnx:PROTON), H, charge 1, SMILES [H+]
- ADP (MNXM40333; chebi:456216), C10H12N5O10P2, charge -3, SMILES NC1=NC=NC2=C1N=CN2[C@@H]1O[C@H](COP(=O)([O-])OP(=O)([O-])[O-])[C@@H](O)[C@H]1O
- phosphate (MNXM9; chebi:43474), HO4P, charge -2, SMILES [H]OP(=O)([O-])[O-]
- ATP (MNXM3; chebi:30616), C10H12N5O13P3, charge -4, SMILES NC1=NC=NC2=C1N=CN2[C@@H]1O[C@H](COP(=O)([O-])OP(=O)([O-])OP(=O)([O-])[O-])[C@@H](O)[C@H]1O
- H2O (WATER; mnx:WATER), H2O, charge 0, SMILES [H]O[H]

The same reaction in each source database:
- ModelSEED rxn09086 (phosphatidylglycerol transport via ABC system (n-C14:0, periplasm); PG140abcpp; phosphatidylglycerol transport via ABC system (n-C14:0)): H2O [inside] + ATP [inside] + Phosphatidylglycerol ditetradecanoyl [inside] = ADP [inside] + Phosphate [inside] + H+ [inside] + Phosphatidylglycerol ditetradecanoyl [outside]
